Organism: Rattus norvegicus
Source: PhosphoSitePlus regulatory sites

Modified sites with a known effect (1):
- Y504 phosphorylation: GMYDGPVyEVPATPK | function: molecular association, regulation | process: cell growth, induced; signaling pathway regulation | protein binding: FLNA (induced) | note: induces Sema3A signaling | PMID 33449368

Protein: Crmp1 (collapsin response mediator protein 1)
Protein type: Cell development/differentiation; Cytoskeletal; Hydrolase
UniProt: Q62950
